Organism: Pelagibacter ubique (strain HTCC1062)

Sub-pathway: L-valine from pyruvate
Step 2 of 4: Ketol-acid reductoisomerase (NADP(+)), gene ilvC (SAR11_0001), UniProt Q4FPQ6, EC 1.1.1.86
  (2R)-2,3-dihydroxy-3-methylbutanoate + NADP(+) = (2S)-2-acetolactate + NADPH + H(+) [RHEA:22068]
  (2R,3R)-2,3-dihydroxy-3-methylpentanoate + NADP(+) = (S)-2-ethyl-2-hydroxy-3-oxobutanoate + NADPH + H(+) [RHEA:13493]
  Cofactors: Mg(2+)
  Function: Involved in the biosynthesis of branched-chain amino acids (BCAA). Catalyzes an alkyl-migration followed by a ketol-acid reduction of (S)-2-acetolactate (S2AL) to yield (R)-2,3-dihydroxy-isovalerate. In the isomerase reaction, S2AL is rearranged via a Mg-dependent methyl migration to produce 3-hydroxy-3-methyl-2-ketobutyrate (HMKB). In the reductase reaction, this 2-ketoacid undergoes a metal-dependent reduction by NADPH to yield (R)-2,3-dihydroxy-isovalerate.
  Evidence for the pathway: by sequence model
Step 3 of 4: Dihydroxy-acid dehydratase, gene ilvD (SAR11_0961), UniProt Q4FM19, EC 4.2.1.9
  (2R)-2,3-dihydroxy-3-methylbutanoate => 3-methyl-2-oxobutanoate + H2O [RHEA:24809]
  (2R,3R)-2,3-dihydroxy-3-methylpentanoate => (S)-3-methyl-2-oxopentanoate + H2O [RHEA:27694]
  Cofactors: [2Fe-2S] cluster, Mg(2+)
  Evidence for the pathway: by sequence model

Pathway: L-valine biosynthesis (amino-acid biosynthesis) in Pelagibacter ubique (strain HTCC1062).
